Regulator: GNB5
Type: protein
Organism: Homo sapiens
Identifier: O14775
Protein name: Guanine nucleotide-binding protein subunit beta-5

Targets:
- GNB5 down-regulates the activity of ADCY1 by binding. PMID 21303898
- GNB5 down-regulates the activity of ADCY5 by binding. PMID 21303898
- GNB5 down-regulates the activity of Adenylate_cyclase (protein family) by binding. PMID 21303898